A compound

## Properties
  Formula: C9H10ClN2O5PS
  Exact mass: 323.9737
  Mol weight: 324.6779

## Classification
  Pesticides > Pesticides > Insecticides > Organophosphorus insecticides

The compound described above: Azamethiphos
KEGG compound C18702

## Comment
  Same as: D07479

## Cross-references
  CAS: 35575-96-3
  PubChem: 124489376
  ChEBI: 38578
